LILRA4: innate immunity interactions
Curated in InnateDB. Organism: Homo sapiens.

BST2 interacts with LILRA4 (physical association). surface plasmon resonance, PMID 19564354
TCF4 interacts with LILRA4 (physical association; LILRA4 dna). chromatin immunoprecipitation assays, plasmacytoid dendritic cell, lymphoma cell line, PMID 18854153